Susd5 (MGI:MGI:2685972)
GO-CAM causal activity model. Organism: Mus musculus.

Annotated activities:
- Susd5 has no recorded molecular function [GO_REF:0000015]
- Susd5 acts causally upstream of or within Notch signaling pathway [PMID 23117660]
Other statements:
- Susd5 has no recorded location [GO_REF:0000015]